(5S)-3-acetyl-3,5-dihydroxy-6,6-dimethyl-3-acetyl-heptanoyl[AprC acyl-carrier protein] (cpd48454) in ModelSEED biochemistry

formula C25H43N3O13PR2S, charge -1; SMILES *[NH2+][C@@H](COP(=O)([O-])OCC(C)(C)[C@@H](O)C(=O)NCCC(=O)NCCSC(=O)CC(O)(CC(=O)[O-])C[C@H](O)C(C)(C)C)C(*)=O

MetaCyc 3-Ac-3-5-DiOH-6-6-DiMe-Heptanoyl-AprC

Formed in:
- H2O + Acetyl-CoA + (5S)-5-hydroxy-6,6-dimethyl-3-oxoheptanoyl-[AprC acyl-carrier protein] <=> CoA + H+ + (5S)-3-acetyl-3,5-dihydroxy-6,6-dimethyl-3-acetyl-heptanoyl[AprC acyl-carrier protein] (rxn57694)
Consumed in:
- (5S)-3-acetyl-3,5-dihydroxy-6,6-dimethyl-3-acetyl-heptanoyl[AprC acyl-carrier protein] <=> H2O + (5S)-3-acetyl-6,6-dimethyl-5-hydroxy-hept-2-enoyl-[AprC acyl-carrier protein] (rxn57974)